LIMS2: pathway-derived functional interactions
Reactome functional interaction network. Organism: Homo sapiens.

LIMS2 is functionally linked, without direction, to [same complex, shared input] ILK, PARVA.
LIMS2 is functionally linked, without direction, to [shared input] LIMS1.